# sulfoacetaldehyde reductase (NADH)
EC 1.1.1.433
Class: Oxidoreductases > Acting on the CH-OH group of donors > With NAD+ or NADP+ as acceptor
Systematic name: isethionate:NAD+ oxidoreductase
Also called: sarD (gene name); tauF (gene name); sqwF (gene name); BkTauF

Reaction:
- isethionate + NAD+ = 2-sulfoacetaldehyde + NADH + H+

Reactions in KEGG:
- 2-Hydroxyethanesulfonate + NAD+ <=> Sulfoacetaldehyde + NADH + H+ (R13009)

Substrates:
- isethionate; NAD+

Products:
- 2-sulfoacetaldehyde; NADH; H+

Pathways:
- Taurine and hypotaurine metabolism (map00430)
- Metabolic pathways (map01100)

Comment:
- The enzymes from the bacteria Bilophila wadsworthia and Clostridium sp. MSTE9 catalyse the reaction only in the reduction direction. In the bacterium Bifidobacterium kashiwanohense the optimal reaction pH for sulfoacetaldehyde reduction is 7.5, while that for isethionate oxidation is 10.0. cf. EC 1.1.1.313, sulfoacetaldehyde reductase (NADPH).

Orthologs:
- sulfoacetaldehyde reductase (NADH) (sarD, tauF, K25985)

History:
- EC 1.1.1.433 created 2022

References:
- Peck SC et al. A glycyl radical enzyme enables hydrogen sulfide production by the human intestinal bacterium Bilophila wadsworthia. Proc Natl Acad Sci U S A 116:3171-3176 (2019) PMID:30718429
- Xing M et al. Radical-mediated C-S bond cleavage in C2 sulfonate degradation by anaerobic bacteria. Nat Commun 10:1609 (2019) PMID:30962433
- Zhou Y et al. Identification and characterization of a new sulfoacetaldehyde reductase from the human gut bacterium Bifidobacterium kashiwanohense. Biosci Rep 39:BSR20190715 (2019) PMID:31123167
- Liu J et al. Mechanistically diverse pathways for sulfoquinovose degradation in bacteria. ACS Catal 11:14740-14750 (2021)
